Compound: Ichangin
KEGG compound C08768

Properties
  Formula: C26H32O9
  Exact mass: 488.2046
  Mol weight: 488.53

Classification
  Phytochemical compounds > Terpenoids > Triterpenoids (C30) > Others

Cross-references
  CAS: 10171-61-6
  PubChem: 10961
  ChEBI: 5860
  KNApSAcK: C00003716
  J-GLOBAL: J15.303F
